Efna1 (MGI:MGI:103236)
GO-CAM causal activity model. Organism: Mus musculus.

Annotated activities:
- Efna1 acts causally upstream of or within notochord formation [genetic interaction: PMID 11287184]
- Efna1 acts causally upstream of or within neuron differentiation (occurs in forebrain; results in acquisition of features of CNS neuron (sensu Vertebrata)) [direct assay: PMID 15145949]
- Efna1 acts causally upstream of or within negative regulation of thymocyte apoptotic process [direct assay: PMID 16547242]
- Efna1 acts causally upstream of or within ephrin receptor signaling pathway [direct assay: PMID 14988728]
- Efna1 acts causally upstream of or within positive regulation of MAPK cascade (occurs in forebrain; occurs in CNS neuron (sensu Vertebrata)) [direct assay: PMID 15145949]
- Efna1 acts causally upstream of or within negative regulation of MAPK cascade [direct assay: PMID 16547242]
- Efna1 acts causally upstream of or within regulation of axonogenesis [direct assay: PMID 14988728]
- Efna1 acts causally upstream of or within ephrin receptor signaling pathway (occurs in forebrain; occurs in CNS neuron (sensu Vertebrata)) [direct assay: PMID 15145949]